Pathway figure: Androgen sensitivity gateway to COVID‐19 disease severity
Paper: Androgen sensitivity gateway to COVID‐19 disease severity. Carlos Gustavo Wambier, et al. Drug Dev Res. 2020 May 15 ;81(7):771-776. PMC7273095, F1
Text mining of the figure suggests these Homo sapiens genes: AR, TMPRSS2, ACE2, ACE

Caption: Androgen pathway in COVID‐19 infection. Red arrows show the steps that are targeted by androgen blockers, which include: GnRH analogs (Degarelix, Goserelin, Leuprolide, Leuprorelin, Nafarelin), which stop LH secretion and induce chemical castration. Dutasteride and Finasteride are 5‐alpha‐reductase inhibitors, which are safe for men and women after menopause, because dihydrotestosterone (DHT) is the most potent intrinsic androgen hormone. Testosterone is regarded as the main androgen hormone, its production in inhibited by ketoconazole, an inhibitor of steroidogenesis. Androgen receptor inhibitors may be steroidal, such as Abiraterone, Cyproterone, Nomegestrol, or Spironolactone; or nonsteroidal (Apalutamide, Bicalutamide, Darolutamide, Enzalutamide, Flutamide, and Nilutamide). TMPRSS2 blockers include Bromhexine, Camostat, and Nafamostat
